Protein nrfC (nrfC, b4072, UniProt P0AAK7)

Organism: Escherichia coli K-12 MG1655
General function: Involved in electron carrier activity
Specific function: Probably involved in the transfer of electrons from the quinone pool to the type-c cytochromes

Reactions:
3 Menaquinol 8 + 2 Hydrogen ion + Nitrite => 3 Menaquinone 8 + 2 Water + Ammonium

Metabolites:
Ammonium; Hydrogen ion; Menaquinol 8; Nitrite; Ubiquinol-8; Ubiquinone-8; Water

Gene Ontology:
Function: binding; electron carrier activity; iron-sulfur cluster binding; metal cluster binding

References:
PMID 8265357, PMID 9278503, PMID 16738553, PMID 8057835, PMID 17218314